Pathway figure: Modeling the Bioactivation and Subsequent Reactivity of Drugs
Paper: Modeling the Bioactivation and Subsequent Reactivity of Drugs. Tyler B. Hughes, et al. Chem Res Toxicol. ;34(2):584-600. PMC8716317, F3

Caption: Structure of the bioactivation model. The diagram on the left demonstrates the flow of data through the model. The model consists of 1 molecule layer, 1 input layer, 2 hidden layers, and 2 output layers. First, several descriptors are calculated from an input molecule’s structure. Each pathway has its own set of bioactivation descriptors, and these descriptors are submitted to the hidden layer, which computes pathway bioactivation scores (PBSs or pathway score) for the input molecule and each of its pathways. Each pathway score ranges from zero to one, reflecting the probability of a specific bioactivation mechanism at a specific site within the input molecule. For this study, we enumerated four types of metabolic transformations that precede bioactivation, including all possible quinone formations, epoxidations, nitroaromatic reductions, and thiophene sulfur-oxidations. Next, molecule descriptors and the top-five pathway scores are submitted to a second hidden layer, which computes a molecule bioactivation score (MBS or molecule score) for the input molecule. Molecule scores also represent the probability of a molecule undergoing bioactivation by any of the pathways considered and, like pathway scores, ranges from zero to one. A chemical structure is represented by the molecule node. The other circles are probabilistic scores between 0 and 1. Blocks are vectors of real numbers. The stack of plates marked “Pathways” represents that the pathway-level module is replicated across all possible metabolites and their corresponding pathways. On the right, site-level data are illustrated on the top (with sites of predicted bioactivation circled), and molecule-level data are illustrated on the bottom (with the molecules of predicted bioactivation circled). Model output for two pairs of highly similar molecules are illustrated.
